Target: BRCA2
Organism: Homo sapiens
Identifier: P51587
Protein name: Breast cancer type 2 susceptibility protein

Regulation collected from pathway and interaction resources:
- RAD51 (DNA repair protein RAD51 homolog 1) activates BRCA2 [BioGRID, Cui2007, DIP, DOMINO, HINT, HPRD, IntAct, KEGG, Lit-BM-17, MPPI, SPIKE, Wang; PMID 12606939, 15671039, 15937124, 16513631, 16914443, 17515903, 17515904, 19303847, 19875419, 20729859, 21076401, 21670257, 21789034, 23935068, 33476590, 18264088, 19628690, 20729832, 25282148, 9811893, 17541404, 10373512, 10551859, 11477095, 12442171, 12619154, 12941707, 15065660, 15800615, 15800651, 18429819, 21399666, 21601571, 22116401, 22293751, 24835992, 26387543, 26833090, 37919288, 9126738, 9405383, 9523196, 9560268, 11313963, 12815053, 14580352, 14636569, 16793542, 25585578, 26145171, 15703751, 17145710]
- PALB2 (Partner and localizer of BRCA2) activates BRCA2 [BioGRID, HINT, HPRD, IntAct, Lit-BM-17, SIGNOR, SPIKE; PMID 17200672, 26990772, 16793542, 17420451, 19369211, 19609323, 22193777, 22293751, 24141787, 26649820, 26833090, 28240985, 28319063, 30410870, 33961781, 34591612, 24485656, 19268590, 19553677, 19584259, 20332121, 23038782, 23585894, 15115758, 17200668, 17488615]
- SEM1 (26S proteasome complex subunit SEM1) activates BRCA2 [BioGRID, HINT, HPRD, IntAct, Lit-BM-17, MPPI, SPIKE; PMID 12228710, 10373512, 16205630, 22293751, 24013206, 26145171, 26833090, 28976962, 32609828, 16239144, 17145710, 17563742]
- SEM1 (Putative protein SEM1, isoform 2) activates BRCA2 [BioGRID, HINT, HPRD, IntAct, Lit-BM-17, MPPI, SPIKE; PMID 12228710, 10373512, 16205630, 22293751, 24013206, 26145171, 26833090, 28976962, 32609828, 16239144, 17145710, 17563742]
- CDK1 (Cyclin-dependent kinase 1) acts on BRCA2 [HPRD, PhosphoSite, REACH, Sparser, dbPTM, iPTMnet; PMID 15800651, 15800615, 17515903, 18593900, 21565612, 25218637, 26387543, 32726637, 26295265]
- FANCD2 (Fanconi anemia group D2 protein) activates BRCA2 [HINT, HPRD, IntAct, SIGNOR, SPIKE; PMID 15115758, 18212739, 28684355, 15199141, 19861535, 10749118, 17145710]
- CDK2 (Cyclin-dependent kinase 2) acts on BRCA2 [HINT, HPRD, PhosphoSite, RLIMS-P, dbPTM; PMID 15800615, 24835992, 26387543, 15800651, 24448238, 25218637]
- PLK1 (Serine/threonine-protein kinase PLK1) inhibits BRCA2 [HINT, HPRD, HPRD-phos, PhosphoNetworks, PhosphoPoint, PhosphoSite, SIGNOR, Sparser, Wang, iPTMnet, phosphoELM; PMID 12815053, 14647413, 24448238, 24835992, 32286328, 34359619]
- CHEK2 (Serine/threonine-protein kinase Chk2) acts on BRCA2 [BioGRID, REACH, RLIMS-P, Sparser, dbPTM, iPTMnet; PMID 14623252, 22743550, 24627786, 26610585, 18317453]
- CCND1 (G1/S-specific cyclin-D1) acts on BRCA2 [HINT, Sparser; PMID 21654808, 26387543, 34591642, 27155130]
- ATM (Serine-protein kinase ATM) activates BRCA2 [Cui2007, SPIKE, Wang; PMID 17525332]
- BUB1B (Mitotic checkpoint serine/threonine-protein kinase BUB1 beta) acts on BRCA2 [HPRD, Lit-BM-17, PhosphoPoint, SPIKE; PMID 10749118]
- CCNA2+CDK2 complex inhibits BRCA2 [SPIKE; PMID 15800615]
- CHEK1 (Serine/threonine-protein kinase Chk1) activates BRCA2 [Reactome, Wang, dbPTM, iPTMnet; PMID 18317453]
- EMSY (BRCA2-interacting transcriptional repressor EMSY) inhibits BRCA2 [HPRD, Lit-BM-17, SIGNOR, SPIKE; PMID 14651845]
- FOXM1 (Forkhead box protein M1) activates BRCA2 [SPIKE, Wang; PMID 17101782]
- MCPH1 (Microcephalin) activates BRCA2 [SPIKE; PMID 19549900]
- Signalling regulators without a cited paper, each activates BRCA2: ATR [Wang, iPTMnet]; TP63, TP73, TREX1 [Wang]
- TP53 (Cellular tumor antigen p53) represses transcription of BRCA2 [ExTRI, GEREDB, NTNU.Curated, RegNetwork, TRED, TRRUST, DoRothEA confidence A; PMID 11295099, 12591928, 18765668, 9619832]
- USF1 (Upstream stimulatory factor 1) induces transcription of BRCA2 [ENCODE-proximal, ExTRI, FANTOM4, HOCOMOCO, NTNU.Curated, RegNetwork, TRED, TRRUST, DoRothEA confidence A; PMID 10557089, 10961992, 12591928, 18990703]
- ELF1 (ETS-related transcription factor Elf-1) induces transcription of BRCA2 [ENCODE-proximal, ExTRI, FANTOM4, JASPAR, NTNU.Curated, TRRUST, DoRothEA confidence A; PMID 10557089, 18990703]
- FOXM1 (Forkhead box protein M1) induces transcription of BRCA2 [ARACNe-GTEx, ExTRI, NTNU.Curated, TFe, DoRothEA confidence A; PMID 17101782, 20068070]
- NFKB1 complex induces transcription of BRCA2 [DoRothEA-A, ExTRI, HTRI, TRRUST; PMID 10961992, 18990703]
- NFKB1+NFKB2 complex induces transcription of BRCA2 [DoRothEA-A, ExTRI, HTRI, TRRUST; PMID 10961992, 18990703]
- NFKB1+REL complex induces transcription of BRCA2 [DoRothEA-A, ExTRI, HTRI, TRRUST; PMID 10961992, 18990703]
- NFKB1+RELA complex induces transcription of BRCA2 [DoRothEA-A, ExTRI, HTRI, TRRUST; PMID 10961992, 18990703]
- NFKB1+RELB complex induces transcription of BRCA2 [DoRothEA-A, ExTRI, HTRI, TRRUST; PMID 10961992, 18990703]
- NFKB2 complex induces transcription of BRCA2 [DoRothEA-A, ExTRI, HTRI, TRRUST; PMID 10961992, 18990703]
- NFKB2+REL complex induces transcription of BRCA2 [DoRothEA-A, ExTRI, HTRI, TRRUST; PMID 10961992, 18990703]
- NFKB2+RELA complex induces transcription of BRCA2 [DoRothEA-A, ExTRI, HTRI, TRRUST; PMID 10961992, 18990703]
- NFKB2+RELB complex induces transcription of BRCA2 [DoRothEA-A, ExTRI, HTRI, TRRUST; PMID 10961992, 18990703]
- REL complex induces transcription of BRCA2 [DoRothEA-A, ExTRI, HTRI, TRRUST; PMID 10961992, 18990703]
- RELA complex induces transcription of BRCA2 [DoRothEA-A, ExTRI, HTRI, TRRUST; PMID 10961992, 18990703]
- RELA+RELB complex induces transcription of BRCA2 [DoRothEA-A, ExTRI, HTRI, TRRUST; PMID 10961992, 18990703]
- RELB complex induces transcription of BRCA2 [DoRothEA-A, ExTRI, HTRI, TRRUST; PMID 10961992, 18990703]
- REL+RELA complex induces transcription of BRCA2 [DoRothEA-A, ExTRI, HTRI, TRRUST; PMID 10961992, 18990703]
- REL+RELB complex induces transcription of BRCA2 [DoRothEA-A, ExTRI, HTRI, TRRUST; PMID 10961992, 18990703]
- SNAI2 (Zinc finger protein SNAI2) represses transcription of BRCA2 [ExTRI, NTNU.Curated; PMID 15734731, 18990703]
- BRCA1 (Breast cancer type 1 susceptibility protein) induces transcription of BRCA2 [TRRUST; PMID 11405179]
- CTBP1 (C-terminal-binding protein 1) represses transcription of BRCA2 [TRRUST; PMID 18765668]
- E2F4 (Transcription factor E2F4) regulates transcription of BRCA2 [HTRIdb, PAZAR, ReMap, DoRothEA confidence B; PMID 17531812]
- ESR1 (Estrogen receptor) induces transcription of BRCA2 [ExTRI, NTNU.Curated; PMID 18765668]
- ESR2 (Estrogen receptor beta) represses transcription of BRCA2 [ExTRI, GEREDB, TRRUST, DoRothEA confidence D; PMID 18765668]
- ESRRB (Steroid hormone receptor ERR2) represses transcription of BRCA2 [NTNU.Curated; PMID 18765668]
- HDAC1 (Histone deacetylase 1) represses transcription of BRCA2 [TRRUST; PMID 18765668]
- HMG20B (SWI/SNF-related matrix-associated actin-dependent regulator of chromatin subfamily E member 1-related) induces transcription of BRCA2 [TRRUST, DoRothEA confidence D; PMID 21399666]
- MYC (Myc proto-oncogene protein) induces transcription of BRCA2 [DoRothEA-A, HTRI, HTRIdb, RegNetwork, TRED, DoRothEA confidence A; PMID 12695333]
- MYOD1 (Myoblast determination protein 1) induces transcription of BRCA2 [ExTRI, NTNU.Curated; PMID 18765668]
- NFKB1 (Nuclear factor NF-kappa-B p105 subunit) induces transcription of BRCA2 [DoRothEA-A, HTRI, HTRIdb, RegNetwork, TRED, TRRUST, DoRothEA confidence A; PMID 10961992]
- PARP1 (Poly [ADP-ribose] polymerase 1) represses transcription of BRCA2 [HTRIdb, TRRUST; PMID 18990703]
- RELA (Transcription factor p65) induces transcription of BRCA2 [DoRothEA-A, HTRI, HTRIdb, RegNetwork, TRED, TRRUST, DoRothEA confidence A; PMID 10961992]
- USF2 (Upstream stimulatory factor 2) induces transcription of BRCA2 [ExTRI, FANTOM4, HOCOMOCO, JASPAR, NTNU.Curated, RegNetwork, TRED, TRRUST, DoRothEA confidence A; PMID 10557089]
- hsa-let-7b* targets the mRNA of BRCA2 [ncRDeathDB; PMID 25679326]
- hsa-let-7b-5p targets the mRNA of BRCA2 [ncRDeathDB; PMID 25679326]
- hsa-miR-1245a targets the mRNA of BRCA2 [miRTarBase; PMID 22158906]
- hsa-miR-146;hsa-miR-146a targets the mRNA of BRCA2 [miRTarBase; PMID 18660546]
- hsa-miR-210-3p targets the mRNA of BRCA2 [miRTarBase; PMID 33968986]
- Small molecules without a cited paper, each acts on BRCA2: 135565082, 15951529, 23725625, 24958200, 3062316, 5328940, 5394, 60750, 9931954 [CancerDrugsDB]
- Phosphorylation at Thr77 by CDK2 [PhosphoSite]
- Phosphorylation at Ser193 by PLK1 [HPRD, KEA, PhosphoSite, SIGNOR, Sparser, phosphoELM; PMID 12815053, 32286328]
- Phosphorylation at Thr203 by PLK1 [PhosphoSite, SIGNOR; PMID 12815053]
- Phosphorylation at Ser205 by PLK1 [PhosphoSite, SIGNOR; PMID 12815053]
- Phosphorylation at Ser206 by PLK1 [PhosphoSite, SIGNOR; PMID 12815053]
- Phosphorylation at Thr207 by PLK1 [PhosphoSite, SIGNOR, Sparser; PMID 12815053, 32286328, 34359619]
- Phosphorylation at Ser239 by PLK1 [HPRD, KEA, PhosphoNetworks, PhosphoSite; PMID 12815053]
- Phosphorylation at Ser3291 by CDK1 [PhosphoSite, REACH, RLIMS-P, Sparser, dbPTM; PMID 25218637, 26295265, 15800615]; CDK2 [PhosphoSite, REACH, RLIMS-P, Sparser, dbPTM; PMID 25218637, 26295265, 15800615]
- Phosphorylation at Thr3387 by CHEK2 [REACH, RLIMS-P, Reactome, Sparser, dbPTM; PMID 22743550, 24627786, 26610585, 18317453]; CHEK1 [REACH, RLIMS-P, Reactome, Sparser, dbPTM; PMID 22743550, 24627786, 26610585, 18317453]
- Binding partners, no direction known: ABL1 [DOMINO, SPIKE; PMID 17474147]; BCCIP [HPRD, Lit-BM-17, SPIKE; PMID 11313963]; BRCA1 [BioGRID, HINT, HPRD, Lit-BM-17, SPIKE; PMID 21135251, 14499622, 19369211, 22193777, 9774970, 11477095, 14636569, 17664283, 24085845, 25184681, 25652403, 16713569]; BRCA2 [DIP, HINT; PMID 25282148, 21601571, 32609828, 33978741, 34373645, 34772801, 38075664]; CCNA2 [HINT, HPRD; PMID 15800615, 15800651]; DMC1 [BioGRID, DIP, HINT, IntAct, Lit-BM-17, SPIKE; PMID 26976601, 20729832, 17541404, 20400477]; FANCG [HINT, HPRD, Lit-BM-17, SPIKE; PMID 12915460, 16621732, 18212739, 20450923]; FLNA [HPRD, Lit-BM-17, SPIKE; PMID 11602572]; FYN [DOMINO, SPIKE; PMID 17474147]; HMG20B [BioGRID, HINT, HPRD; PMID 25486196, 11207365, 21399666]; PDS5B [HINT, IntAct, Lit-BM-17; PMID 22293751, 27924011]; PSMD3 [SPIKE; PMID 17563742]; PSMD6 [SPIKE; PMID 17563742]; RAD23A [DOMINO, SPIKE; PMID 16712842]; TP53 [DIP, HINT, HPRD, IntAct, SPIKE; PMID 20421506, 9811893, 16713569]

Intercellular roles and location: intracellular